A mathematical model

Component membrane
  i_Stim = {20 if time >= 10 and time <= 10.5; otherwise 0}
  d(V)/dtime = (-(-i_Stim + i_Na + i_K + i_L)) / Cm
Component sodium_channel_h_gate
  alpha_h = 0.07 * exp((-(V + 75)) / 20)
  beta_h = 1 / (exp((-(V + 45)) / 10) + 1)
  d(h)/dtime = alpha_h * (1 - h) - beta_h * h
Component potassium_channel_n_gate
  alpha_n = (-0.01) * (V + 65) / (exp((-(V + 65)) / 10) - 1)
  beta_n = 0.125 * exp((V + 75) / 80)
  d(n)/dtime = alpha_n * (1 - n) - beta_n * n
Component leakage_current
  E_L = E_R + 10.613
  i_L = g_L * (V - E_L)
Component sodium_channel_m_gate
  alpha_m = (-0.1) * (V + 50) / (exp((-(V + 50)) / 10) - 1)
  beta_m = 4 * exp((-(V + 75)) / 18)
  d(m)/dtime = alpha_m * (1 - m) - beta_m * m
Component sodium_channel
  E_Na = E_R + 115
  i_Na = g_Na * m^3 * h * (V - E_Na)
Component potassium_channel
  E_K = E_R - 12
  i_K = g_K * n^4 * (V - E_K)

This is Model Status (CellML model, repository leowillyantosantoso/semantic_annotation).

Publication: PMID 12991237

This version has had a stimulus protocol component added to allow the model to simulate multiple action potentials, has been unit checked and curated and is known to run in COR and PCEnv.
In a series of papers published in 1952, A.L. Hodgkin and A.F. Huxley presented the results of a series of experiments in which they investigated the flow of electric current through the surface membrane of the giant nerve fibre of a squid. In the summary paper of the Hodgkin and Huxley model, the authors developed a mathematical description of the behaviour of the membrane based upon these experiments, which accounts for the conduction and excitation of the fibre. The form of this description has been used as the basis for almost all other ionic current models of excitable tissues, including Purkinje fibres and cardiac atrial and ventricular muscle.
The summary paper is cited below:
A Quantitative Description of Membrane Current and its Application to Conduction and Excitation in Nerve, A. L. Hodgkin and A. F. Huxley, 1952, The Journal of Physiology , 117, 500-544. PubMed ID: 12991237